CD99L2
Organism: Homo sapiens
Identifier: Q8TCZ2
Protein name: CD99 antigen-like protein 2

Regulation collected from pathway and interaction resources:
- Signalling regulators without a cited paper, each activates CD99L2: AKT1 [Wang]
- Signalling regulators without a cited paper, each acts on CD99L2: CD99 [CellChatDB]
- AR (Androgen receptor) regulates transcription of CD99L2 [HTRIdb; PMID 20610535]
- Binding partners, no direction known: SGTA [HINT, HuRI, IntAct; PMID 26871637, 32296183]; UBQLN1 [HINT, IntAct; PMID 26871637, 25416956]

Intercellular roles and location: ecm, intracellular, plasma membrane, plasma membrane transmembrane, receptor, secreted, transmembrane, transmembrane predicted